Schematic figures showing various signaling molecules influenced by the CO-HO-1 pathway
Regenerative Potential of Carbon Monoxide in Adult Neural Circuits of the Central Nervous System. Eunyoung Jung, et al. Int J Mol Sci. 2020 Apr;21(7):2273. PMC7177523, F2

Schematic figures showing various signaling molecules influenced by the CO-HO-1 pathway. Firstly, CO can activate PI3K-Akt-eNOS-NO signaling. CO/NO crosstalk can lead to vessel dilation, angiogenesis and neurogenesis. NO-mediated HO-1 induction can produce CO, forming a positive feedback loop. Akt also inactivates GSK3β and the TBC1D7/TSC1/TSC2 complex. Then, activation of mTOR through inhibition of Rheb results in protein translation, such as HIF-1α. HIF-1α-mediated VEGF production and secretion induce cell survival, angiogenesis and neurogenesis. Secondly, through phosphorylation of HIF-1α by p38 MAPK and ERK, CO may stabilize HIF-1α resulting in its nuclear translocation and upregulation of ERRα expression. Thirdly, the combination of CO and bilirubin among HO-1 metabolites may initiate Ca2+ entry, consequently stimulating CaMKKβ-mediated AMPKα activation. AMPKα activates SIRT1, leading to PGC-1α deacetylation and de-ubiquitination. Stabilized PGC-1α upregulates ERRα, which are critical for mitochondrial biogenesis. Abbreviations: CO, carbon monoxide; HO, heme oxygenase; NO, nitric oxide; eNOS, endothelial NO synthase; PI3K, phosphatidylinositide 3-kinase; GSK3β, glycogen synthase kinase-3β; TSC1, hamartin; TSC2, tuberin; TBC1D7, tuberin Tre2-Bub2-Cdc16 domain family member 7; HIF-1α, Hypoxia-inducible factor-1α; MAPK, mitogen-activated protein kinase; ERK, extracellular-signal-related kinase; AMPKα, adenosine monophosphate kinase α; ERRα, estrogen-related receptor α; CaMKKβ, Ca2+-calmodulin kinase kinase β; SIRT1, sirtuin 1; PGC-1α, peroxisome proliferator-activated receptor γ-coactivator-1α.

Possible Homo sapiens genes, matched automatically to the figure's text: PTEN, PDK1, AMIGO2, GSK3B, TSC2, TBC1D7, TSC1, SIRT1, RHEB, MTOR
